Complex: HBA1-HBD complex
Species: Homo sapiens
Database: CORUM
Description: HBA1-HBD complex consists of two alpha and two delta chains (PMID: 11307949).
Synonyms: HbA2 complex
Functions: carbon dioxide transport; oxygen transport
Cell line: blood
Purification: chromatography technology
Reference: PMID 11307949

Subunits (2):
- HBD (hemoglobin subunit delta): Hemoglobin subunit delta; 2 copies
- HBA1 (hemoglobin subunit alpha 1): Hemoglobin subunit alpha; 2 copies
